Serotonin HTR1 group and FOS pathway (part 3 of 5)
Homo sapiens pathway, WikiPathways WP722
Classified as: serotonin signaling pathway

45. MAP3K1 modifies MAP2K3 (ProtModification MAP3K1 --+> MAP2K3; 9006914 Activation of the JNK/p38 protein kinases involves a kinase cascade in which the upstream activator MAP kinase kinase kinase (MEKK) phosphorylates and activates MAP kinase kinase 3, 4, and 6 (MKK 3, 4 and 6), which in turn phosphorylate and activate JNK and p38 MAP kinases ( 34-37 ). 9065412 Although Mekk1 could phosphorylate Mek1, Mek2, Sek1, and MKK3, when it was expressed at physiological levels, only SAP kinase was markedly activated without Hog ( 13 ) or Erk ( 34 ) stimulation. 10358048 Each cascade consists of a three kinase module: a MAP kinase, a MAP kinase/ERK kinase (MEK ) that activates the MAP kinase, and a MEK kinase (MEKK ) that activates the MEK ( 3 ). 10644746 (CellLineName: 293T) Cotransfection of the cells with ASK-1 , a MEK kinase known to activate MEK3, resulted in increases in luciferase activity of up to 10-fold (data not shown). 11304531 (CellLineName: HEK 293) For example, MEKK1 preferentially activates MKK3, MKK4, and MKK6 rather than MKK7 ( 39 ), whereas MEKK4 activates MKK3 and MKK6 rather than MKK4 ( 40 ). 11306453 In response to extracellular stimuli, MEKK1 is a strong activator of MKK4 and MKK7, and a weaker activator of MKK3 and MKK6 (Fig. 1 A ; Ref. 19 ). 7797459 MEKK1 can activate MKK4, MKK3, MEK1, and MEK2( 27 , 46 , 47 ) , suggesting that MEKKs have a broader substrate specificity than MEKs. 11956220 MEKK1 can also activate MEK3, which subsequently activates p38 MAPKs ( 30 , 31 ). 11698415 (CellType: keratinocyte) MEKK1, in turn, activates MEK1, MEK3, and MEK7 ( 17 , 34 ). 9639556 (CellType: keratinocyte) MEKK1, however, was found to activate additional MAPKKs, including Jun amino (N)-terminal kinase kinase 1(MKK4) [JNKK1(MKK4)] (Dérijard et al. 1995 ; Lin et al. 1995 ), JNKK2(MKK7) (Wu et al. 1997 ), MKK3, and MKK6 (Stein et al. 1996 ).; PMID 9006914, 12721328, 16803896, 10644746, 11304531, 11306453, 7797459, 11956220, 11698415, 9639556)
46. MAP3K1 modifies MAP2K6 (ProtModification MAP3K1 --+> MAP2K6; 9639556 MLK2 and MEKK1 also activated SKK2/MKK3 and SKK3/MKK6, the direct upstream activators of SAPK2a/p38. 9808624 MEKK1, however, was found to activate additional MAPKKs, including Jun amino (N)-terminal kinase kinase 1(MKK4) [JNKK1(MKK4)] (D?rijard et al. 1995 ; Lin et al. 1995 ), JNKK2(MKK7) (Wu et al. 1997 ), MKK3, and MKK6 (Stein et al. 1996 ). 11306453 In response to extracellular stimuli, MEKK1 is a strong activator of MKK4 and MKK7, and a weaker activator of MKK3 and MKK6 (Fig. 1 A ; Ref. 19 ). 12960165 (CellLineName: RAW264.7) In addition, MEKK1 can stimulate the p38 MAPK through phosphorylation of MKK3 and MKK6 ( 37 ). 11574474 (CellLineName: 293) D-MEKK1 was found to phosphorylate MKK6 efficiently in vitro .; PMID 9639556, 9808624, 11306453, 12960165, 11574474)
47. MAP3K1 modifies MAP2K1 (ProtModification MAP3K1 --+> MAP2K1; 10969079 (Organ: brain, Tissue: spore, CellType: cardiomyocyte, CellLineName: JURKAT) Initially, MEKK1 was proposed to be an activator of MEK1/MEK2 (Lange-Carter et al. 1993 ). 10226075 (Organ: trachea, CellType: myocyte) Therefore, it is unlikely that MEKK1 is a major activator of MEK1 in bovine tracheal myocytes. 11278353 MEKK1 also activates ERK and JNK MAPK cascades, and Stat3 Ser-727 can be phosphorylated by multiple kinases in the MAPK cascades including MEKK1 , MEK1, and ERK/JNK. 12588875 Since MEKK1 is also able to activate MEK1, the MEK1-MAPK pathway may play a role in the stimulatory effect of MEKK1. 9162092 Additionally, the catalytic domain of MEKK1 activated MEK1 and MEK2 in vitro and interacted with MEK in the yeast two-hybrid system. 11454875 MEKK1, in turn, targets several MEKs, including MEK1, MEK3, and MEK7 but not MEK4 ( 3 , 22 ). 15491994 MEK1, activated by MEKK1, also has strong inhibitory effects on SMRT function ( solid arrows ). 11698415 MEKK1, in turn, activates MEK1, MEK3, and MEK7 ( 17 , 34 ). 12048245 MEKK1 activates MEK1, which in turn seems to activate the ERKs. 7499206 Here we report that PD 098059 does not inhibit Raf-activated MAPKK1 but that it prevents the activation of MAPKK1 by Raf or MEK kinase in vitro at concentrations (IC50 = 2-7 microM) similar to those concentrations that inhibit dephosphorylated MAPKK1 or MAPKK1(S217E,S221E).; PMID 10969079, 10226075, 11278353, 12588875, 9162092, 11454875, 15491994, 11698415, 12048245, 7499206)
48. MAP2K3 modifies MAPK14 (ProtModification MAP2K3 --+> MAPK14,; 11245462 This pathway is stimulated by environmental and chemical stress as well as by exposure to cytokines, and it appears to play a role in the induction of apoptosis (10 , 11) . p38 MAPK is activated by hyperosmolarity and environmental stress and regulates pro- or anti-apoptotic effects in a stimulus and cell-type specific manner (12 , 13) . p38 MAPK is phosphorylated by either MKK3 (14) or MKK6 (15 , 16) . 8939929 B , graphical representation of p38 hog and SAPK activation in each cell line and in vector transfected G418-resistant control cells. [View Larger Version of this Image (39K GIF file)] MKK3-AL and MKK6-AL Expression Impair the Activation of p38 hog But Not SAPK MKK3 and MKK6 can phosphorylate p38 hog in vitro and have been proposed as potential physiologic p38 hog activators ( 18 , 19 , 20 ). 11732999 (CellType: chondrocyte) On the other hand, p38 MAPK is known to be a stress signal transducer, and phosphorylation of p38 MAPK in chondrocytes by EGF [ 25 ], PTH [ 41 ], and GDF-5 [ 42 ] regulates differentiation of chondrocytes. p38 MAPK is phosphorylated by MKK3, and MKK6 [ 45 ], and Atf-2 is one of the transcription factors downstream of p38 MAPK [ 31 ]. 10716930 Since MKK3 does not bind to p38alpha or p38eta2, the selectivity of MKK3 in activating p38alpha MAPK is not caused by a difference in docking interactions of MKK3 with p38alpha and p38eta2. 11560921 SEK-1 and MKK-3/6 are known to phosphorylate p38 MAPK and SAPK/JNK, respectively ( 41-45 ); thus, we theorize that alpha-synuclein affects the phosphorylation of MAPKs by MAPKKs. 12589052 (CellLineName: COS I) Expression of Smad7 facilitates the interaction between MKK3 and p38 MAP kinase. 10593906 Both MKK3 and MKK6 are upstream kinases that can activate and phosphorylate p38 MAPK ( 25 , 26 ). 9430721 These data demonstrate that MKK3 and MKK6 differentially phosphorylate p38 MAP kinase isoforms. 9379049 (Tissue: marrow, CellType: macrophage) MKK3 phosphorylates an unspecified isoform of p38. This interaction was modeled on a demonstrated interaction between human MKK3 and p38 from an unspecified species 8622669 (Organ: heart, Tissue: smooth muscle, CellType: cardiomyocyte, CellLineName: MB-231) In contrast, MKK3, MKK4, and MKK6 contribute to p38 MAPK activation caused by UV radiation.; PMID 8622669, 11245462, 8939929, 11732999, 10716930, 11560921, 12589052, 10593906, 9430721, 9379049)
49. MAPK14 modifies MAPKAPK3
50. MAPK14 modifies RPS6KA5 (ProtModification MAPK14 --+> RPS6KA5; -------------------------------------------------------------------------------- MedLine Reference 12690113:1232 Sentence MSK1 is known to be regulated by MAPK/ERK and SAPK2a/p38 and is currently the best candidate for the mediation of cytokine-induced CREB phosphorylation at Ser133 ( 37 ? 39 , 47 ). Journal J. Biol. Chem Journal Reference v278 i26 p23243 (2003) Journal Link http://www.jbc.org/cgi/content/full/278/26/23243 Tissue epithelia Organ lung Source Ariadne Pathways -------------------------------------------------------------------------------- MedLine Reference 9873047:7 Sentence Although purified recombinant RLPK can be phosphorylated by ERK2 and p38alpha in vitro, its activity is not affected by this phosphorylation. CellLineName HeLa Source Ariadne Pathways -------------------------------------------------------------------------------- MedLine Reference 12896977:1308 Sentence Although the p38 MAPK can activate mitogen and stress-activated protein kinase-1 (MSK1), a major histone H3 kinase ( 67 ), SB203580 shows no effect on histone H3 acetylation at the IL-2 promoter ( Fig. 9 D ). Journal J. Biol. Chem Journal Reference v278 i42 p41034 (2003) Journal Link http://www.jbc.org/cgi/content/full/278/42/41034 Source Ariadne Pathways -------------------------------------------------------------------------------- MedLine Reference 11701463:1153 Sentence Suppression of ERK and p38 MAPK is required to suppress the activation of MSK1. Journal ATVB Journal Reference v21 i11 p1764 (2001) Journal Link http://atvb.ahajournals.org/cgi/content/full/21/11/1764 Source Ariadne Pathways -------------------------------------------------------------------------------- MedLine Reference 12628924:1039 Sentence The nuclear kinase MSK1 is activated by both ERK and p38 MAPK. Journal EMBO Journal Reference v22 i6 p1313 (2003) Journal Link http://embojournal.npgjournals.com/cgi/content/full/22/6/1313 Source Ariadne Pathways; PMID 12690113, 9873047, 12896977, 11701463, 12628924)
51. MAPK14 modifies MAPKAPK2 (ProtModification MAPK14 --+> MAPKAPK2; MedLine Reference 10666409:1192 Sentence These data indicate that activation of MAPKAPK2, which is immediately downstream of p38 MAPK, is highly correlated with PC's protection. Journal Circulation Res Journal Reference v272 i6 p3296 (1997) Journal Link http://circres.ahajournals.org/cgi/content/full/86/2/144 Organ immunologic CellType myocyte Source Ariadne Pathways -------------------------------------------------------------------------------- MedLine Reference 9679149:1317 Sentence Therefore, the data are consistent with phosphorylation of MAPKAPK2 by p38-MAPK being essential for activation. Journal J. Cell Biol Journal Reference v142 i2 p523 (1998) Journal Link http://www.jcb.org/cgi/content/full/142/2/523 Organ heart CellType myocyte Source Ariadne Pathways -------------------------------------------------------------------------------- MedLine Reference 10993748:1166 Sentence Thus, unlike other MAP kinases, p38 MAP kinase activates the MAPKAP kinase 2 ( 21 ). Journal Heart Circul Journal Reference v279 i3 pH901 (2000) Journal Link http://ajpheart.physiology.org/cgi/content/full/279/3/H901 Organ heart Source Ariadne Pathways -------------------------------------------------------------------------------- MedLine Reference 9727040:11 Sentence These findings demonstrate that the activation of p38 MAP kinase is involved not only in response to stress, but also in physiological signaling by gastrointestinal hormones such as CCK, where activation of Gq-coupled receptors stimulates a cascade in which p38 MAP kinase activates MAP kinase-activated protein kinase-2, resulting in Hsp 27 phosphorylation. Journal J. Cell Biol Journal Reference v142 i2 p523 (1998) Journal Link http://www.jcb.org/cgi/content/full/142/2/523 Organ gastric CellType myocyte Source Ariadne Pathways -------------------------------------------------------------------------------- MedLine Reference 14499342:1 Sentence MAPK-activated protein kinase-2 (MK2) is activated by p38 MAPK in human neutrophils. CellType neutrophil Source Ariadne Pathways -------------------------------------------------------------------------------- MedLine Reference 10704466:1014 Sentence Therefore, these studies demonstrate that p38alpha is a major upstream activator of MAPKAP kinase 2 and a key component of the IL-1 signaling pathway. Journal J. Exp. Med Journal Reference v274 i25 p17491 (1999) Journal Link http://www.jem.org/cgi/content/full/191/5/859 CellType macrophage CellLineName ES Source Ariadne Pathways -------------------------------------------------------------------------------- MedLine Reference 9759836:1135 Sentence Both MAPKAPK-2 and its recently identified homologue, MAPKAPK-3, are phosphorylated and activated by p38 MAPK in vivo ( 43 ,
59 ). Journal J. Immunol Journal Reference v161 i7 p3225 (1998) Journal Link http://www.jimmunol.org/cgi/content/full/161/7/3225 CellType b cell Source Ariadne Pathways -------------------------------------------------------------------------------- MedLine Reference 10066767:1186 Sentence Although p38-alpha phosphorylated MAPKAP kinase-2 significantly but not GST-c-Jun (Fig. 6 A ), p38-delta phosphorylated GST-c-Jun but not MAPKAP kinase-2 (Fig. 6 B ). Journal J. Biol. Chem Journal Reference v274 i11 p7095 (1999) Journal Link http://www.jbc.org/cgi/content/full/274/11/7095 CellLineName 293T Source Ariadne Pathways -------------------------------------------------------------------------------- MedLine Reference 11490018:1219 Sentence MAPKAPK2, which was originally designated HSP25/27 kinase, is phosphorylated and activated by p38 MAPK ( 8 , 9 , 10 ). Journal J. Immunol Journal Reference v167 i4 p2298 (2001) Journal Link http://www.jimmunol.org/cgi/content/full/167/4/2298 CellType MAST Source Ariadne Pathways -------------------------------------------------------------------------------- MedLine Reference 11859076:1323 Sentence SRF can be phosphorylated by pp90 rsk , a known effector of ERKs, CaM kinases II and IV, and the MAPKAP-2 (MK2), which is regulated by p38 MAPK ( 10 ). Journal J. Biol. Chem Journal Reference v277 i18 p15376 (2002) Journal Link http://www.jbc.org/cgi/content/full/277/18/15376 CellType t cell Source Ariadne Pathways; PMID 10666409, 9679149, 14499342, 10704466, 9759836, 10066767, 11490018, 11859076, 9727040, 10993748)
52. MAPK14 modifies ELK4 (ProtModification MAPK14 --+> ELK4; MedLine Reference 9130707 Sentence In contrast, the TCF Sap-1a is efficiently phosphorylated by p38 MAP kinase in vitro and in vivo on the homologous residues Ser381 and Ser387. Source Ariadne Pathways; PMID 9130707)
53. MAPK14 modifies ELK1 (ProtModification MAPK14 --+> ELK1; MedLine Reference 10781582:1069 Sentence Protein Phosphorylation Assay in Vitro-- Phosphorylation of p53, Elk-1, ATF-2, or c-Jun by active recombinant ERK1, ERK2, p38 kinase or JNK2 was carried out at 30 °C for 60 min in the presence of the kinase buffer with 200 µM ATP and p53, Elk-1, ATF-2, or c-Jun as substrate. Journal J. Biol. Chem Journal Reference v275 i27 p20444 (2000) Journal Link http://www.jbc.org/cgi/content/full/275/27/20444 Source Ariadne Pathways -------------------------------------------------------------------------------- MedLine Reference 12208764:1103 Sentence The transactivation domains of ATF2, Elk-1, and c-Jun are physiologically phosphorylated by p38HOG, ERK, and SAPK, respectively. Journal Cancer Res Journal Reference v62 i17 p5076 (2002) Journal Link http://cancerres.aacrjournals.org/cgi/content/full/62/17/5076 CellLineName U2 OS Source Ariadne Pathways -------------------------------------------------------------------------------- MedLine Reference 11732999:1035 Sentence It is reported that Elk-1 and Atf-2 are phosphorylated by ERK and p38 MAPK, respectively [ 30 , 33 , 34 ]. Journal Eur. J. Biochem Journal Reference v268 i23 p6058.html) (2001) Journal Link http://www.ejbiochem.org/cgi/content/full/268/23/6058.h Source Ariadne Pathways -------------------------------------------------------------------------------- MedLine Reference 9054448:1196 Sentence For example, while JNK appears to preferentially phosphorylate c-Jun, ERK/MAPK preferentially phosphorylates c-Myc, p38 MAPK preferentially phosphorylates ATF-2 and ERK/MAPK and p38 MAPK phosphorylate Elk-1 to similar extents ( 68 ). Journal J. Biol. Chem Journal Reference v272 i11 p7464 (1997) Journal Link http://www.jbc.org/cgi/content/full/272/11/7464 Organ heart CellType myocyte Source Ariadne Pathways --------------------------------------------------------------------------------; PMID 12208764, 11732999)
54. MAPKAPK3 modifies CREB1 (ProtModification MAPKAPK3 --+> CREB1; MedLine Reference 12896977:1200 Sentence Multiple p38 MAPK-dependent kinases such as MAPKAP kinase 2/3 have been shown to increase CREB phosphorylation in various cell types, including T-lymphocytes ( 36 , 49 A?A?A? 51 ). Journal Mol. Endocrin Journal Reference v278 i42 p41034 (2003) Journal Link http://www.jbc.org/cgi/content/full/278/42/41034 Tissue egg Organ heart CellType t cell CellLineName PC 12 Source Ariadne Pathways -------------------------------------------------------------------------------- MedLine Reference 10488088:1234 Sentence We now demonstrate that IGF-I induces promoter activity of the bcl-2 gene through activation of CREB via a novel signaling pathway mediated by MAPK kinase 6/p38eta MAPK/MAPKAP-K3 (Fig. 8 ). Journal J. Biol. Chem Journal Reference v274 i39 p27529 (1999) Journal Link http://www.jbc.org/cgi/content/full/274/39/27529 Tissue cortex CellType neural Source Ariadne Pathways -------------------------------------------------------------------------------- MedLine Reference 11328854:1137 Sentence Additionally, these immune complex kinase assays confirmed previous reports indicating that MAPKAPK-3 can directly phosphorylate CREB in vitro ( 12 , 26 ). Journal Mol. Endocrin Journal Reference v15 i5 p716 (2001) Journal Link http://mend.endojournals.org/cgi/content/full/15/5/716 Tissue egg Source Ariadne Pathways -------------------------------------------------------------------------------- MedLine Reference 10781029:1082 Sentence Indeed, MK2 was shown to phosphorylate the nuclear transcription factors CREB as well as SRF ( 5 , 6 ) and to modulate their transcriptional activity. 3pK is also able to phosphorylate CREB in vitro and to interact with several nuclear proteins in vivo . 2 We used a human heart cDNA library and a kinase inactive version of 3pK as a bait, because wild-type 3pK autonomously led to the transactivation of the reporter genes. Journal J. Biol. Chem Journal Reference v275 i27 p20239 (2000) Journal Link http://www.jbc.org/cgi/content/full/275/27/20239 Organ heart Source Ariadne Pathways -------------------------------------------------------------------------------- MedLine Reference 0:10240051 Source Ariadne Pathways -------------------------------------------------------------------------------- MedLine Reference 10706690:1224 Sentence MAPKAP-K2, MAPKAP-K3, and PKA also phosphorylate CREB and ATF1 at Ser 133 and Ser 63 , respectively ( 2 ). Journal J. Immunol Journal Reference v164 i6 p3018 (2000) Journal Link http://www.jimmunol.org/cgi/content/full/164/6/3018 CellType macrophage Source Ariadne Pathways; PMID 12896977, 10488088, 11328854, 10781029, 10706690)
55. RPS6KA5 modifies CREB1 (ProtModification RPS6KA5 --+> CREB1; MedLine Reference 12414794:1133 Sentence MSK1 has been shown to phosphorylate CREB and to be activated by EGF , as well as ERK1/2 and p38 MAPKs ( 27 ). Journal J. Biol. Chem Journal Reference v277 i52 p50550 (2002) Journal Link http://www.jbc.org/cgi/content/full/277/52/50550 CellLineName HeLa Source Ariadne Pathways -------------------------------------------------------------------------------- MedLine Reference 12896977:1312 Sentence It is interesting to note that H89 is also a potent inhibitor of protein kinase A (PKA) and that both MSK1 and PKA can phosphorylate CREB. Journal J. Biol. Chem Journal Reference v278 i42 p41034 (2003) Journal Link http://www.jbc.org/cgi/content/full/278/42/41034 CellType lymphocyte Source Ariadne Pathways -------------------------------------------------------------------------------- MedLine Reference 9687510:1176 Sentence MSK1 phosphorylates CREB at Ser133. ( A ) Comparison of the substrate specificities of MSK1, MAPKAP-K1a and MAPKAP-K1b towards the indicated peptides and CREB. Journal EMBO Journal Reference v17 i15 p4426 (1998) Journal Link http://embojournal.npgjournals.com/cgi/content/full/17/15/4426 Source Ariadne Pathways -------------------------------------------------------------------------------- MedLine Reference 11907026:1243 Sentence MSK-1 phosphorylates CREB in response to FGF or NGF in PC12 cells. Journal J. Biol. Chem Journal Reference v277 i21 p18710 (2002) Journal Link http://www.jbc.org/cgi/content/full/277/21/18710 CellLineName PC 12 Source Ariadne Pathways -------------------------------------------------------------------------------- MedLine Reference 11701463:1152 Sentence Activated MSK1 phosphorylates CREB at Ser133. Journal ATVB Journal Reference v21 i11 p1764 (2001) Journal Link http://atvb.ahajournals.org/cgi/content/full/21/11/1764 Source Ariadne Pathways; PMID 12414794, 12896977, 11907026, 11701463, 9687510)
56. MAP2K6 modifies MAPK14 (ProtModification MAP2K6 --+> MAPK14,; 12746452 Several upstream kinases have been implicated in the activation of the p38 MAPK and JNK 1/2 including apoptosis signaling kinase-1 which appears to activate both p38 MAPK and JNK 1/2, MKK 3/6 which activates p38 MAPK, and MKK 4/7 which activates JNK 1/2 ( 23 ). 12649265 Infecting cardiomyocytes with adenoviruses that encode mutant, phosphorylation-resistant MKK6 or p38??2 MAPK inhibited interleukin-1????induced p38 MAPK activation, COX-2 gene expression, and PGE2 release. 10942386 In contrast, neither dominant negative MKK6 nor SB203580, which specifically inhibit p38 MAP kinase activation, abrogated the MNNG-induced effect. 12600999 ERK is activated by MEK1 and MEK2, whereas p38 kinase is activated by MKK3 and MKK6, and JNK is activated by MKK4 ( 24-28 ). 12670941 Among them, MKK6 and MKK3 activate p38 MAPK. 11245462 This pathway is stimulated by environmental and chemical stress as well as by exposure to cytokines, and it appears to play a role in the induction of apoptosis (10 , 11) . p38 MAPK is activated by hyperosmolarity and environmental stress and regulates pro- or anti-apoptotic effects in a stimulus and cell-type specific manner (12 , 13) . p38 MAPK is phosphorylated by either MKK3 (14) or MKK6 (15 , 16) . 11732999 (CellType: chondrocyte) On the other hand, p38 MAPK is known to be a stress signal transducer, and phosphorylation of p38 MAPK in chondrocytes by EGF [ 25 ], PTH [ 41 ], and GDF-5 [ 42 ] regulates differentiation of chondrocytes. p38 MAPK is phosphorylated by MKK3, and MKK6 [ 45 ], and Atf-2 is one of the transcription factors downstream of p38 MAPK [ 31 ]. 10716930 Thus, MKK3 requires a docking domain for efficient dual phosphorylation of p38alpha, but MKK6 is able to phosphorylate p38alpha on both threonine and tyrosine in the absence of a docking domain. 11500363 (CellLineName: HeLa) MKK4 and MKK6 are both known to phosphorylate stress-activated protein kinase 2a (SAPK2a, also called p38).; PMID 12746452, 12649265, 10942386, 12600999, 12670941, 11245462, 11732999, 10716930, 11500363)
57. Ras stimulates BRAF (DirectRegulation Ras --+> BRAF; 14984580 BRAF, a serine/threonine kinase, is a component of the retrovirus-associated sequence (RAS)-RAF-extracellular-regulated protein kinase (ERK)-MAP kinase signal transduction pathway mediating signals from RAS to ERK. 8887643 Unexpectedly, yeast two-hybrid binding analyses showed that although both Ras and TC21 could interact with the isolated Ras-binding domain of Raf-1, only Ras interacted with full-length Raf-1, A-Raf, or B-Raf. 11032810 In this report, we examined the potential phosphorylation sites in B-Raf responsible for Ras-induced activation. 11856330 However, clear inhibition of the interaction between Ras and B-Raf was not observed (Fig. 3C ). 11283246 In UT7-Mpl cells, Raf-1 but not B-Raf mediates the Ras-induced activation of Elk1. 8687465 (Organ: brain) These results suggest that there is a subtle structural difference in requirements for the interaction of Ras with Raf-1 and B-Raf. 8617731 (Organ: brain) In rat brain the association of MEK1 with Ras is dependent on B-Raf, not on Raf-1( 14 ) . 7744815 (Organ: brain) GTP-Ras directly interacts with B-Raf (13, 14) and c-Raf-1 ( 19 , 20 , 21 , 22 , 23 , 24 ) . 11696358 (Organ: kidney, CellLineName: 293) On the other hand, Ras-dependent extracellular signal-regulated kinase/mitogen-activated protein kinase kinase stimulator (a complex of B-Raf and 14-3-3) failed to activate Raf-1 in our cell-free system. 8622647 (CellLineName: NIH 3T3) B-Raf was not detectably tyrosine phosphorylated, membrane localized, or further activated upon Ras transformation, even though B-Raf has been shown to bind to Ras in vitro.; PMID 8887643, 11032810, 11856330, 8687465, 8617731, 7744815, 11696358, 8622647, 14984580, 11283246)
58. Ras stimulates MAP3K1 (DirectRegulation Ras --+> MAP3K1,; 7744823 The interaction between Ras and MEKK was GTP-stimulated as measured by the increased phosphorylation of KMMEK1 using GST-Ras (GTP S) beads incubated with recombinant MEKK . 7622446 So far, no direct interaction between Ras and MEKK1 has been observed, and it is not clear how it is activated by Ras. 11082445 Direct interaction between Ras and MEKK1 may result in the latter being stimulated (Russell et al., 1995 ). 8621725 (CellType: t cell, CellLineName: JURKAT) We recently demonstrated that MEKK activity can be stimulated by Ras and that MEKK1 physically binds to Ras in a GTP-dependent manner( 61 , 62 ) .; PMID 7744823, 7622446, 11082445, 8621725)
59. RASGRP1 stimulates Ras (dashed line; Regulation RASGRP1 --+> Ras; 10777559 Both Ras-GRF and Ras-GRP/CalDAG-GEFII activate Ras and R-Ras; therefore, these GEFs appear to have two pathways for activation of JNK . 12782630 Sos and RasGRP proteins are involved in linking the activation of membrane or cytoplasmic tyrosine kinases with the stimulation of Ras GTPases ( 8 ). 10807788 (CellType: t cell) Here we show that RasGRP, a Ras activator that contains calcium-binding EF hands and a DAG-binding domain, is expressed in T cells. 15604236 (CellType: keratinocyte) TPA may activate PLCe through Ras activation, which is mediated by RasGRP1, a TPA-regulated Ras-specific guanine nucleotide exchange factor (GEF) expressed in keratinocytes (13) . 12070163 (CellType: t cell) Activated RasGRP ( 34 , 35 ) and PKCeta ( 36 , 37 ) in turn stimulate the Ras-ERK-AP-1 and NFkappaB pathways, respectively. 14532295 (CellType: keratinocyte) This result suggests that, although RasGRP1 can directly activate Ras in response to phorbol esters, PKC is still required for the downstream stimulation of the Raf/MEK/ERK pathway. 17190838 (CellType: MAST) These data indicated that N-Ras is the Ras member that is activated by RasGRP1 in mast cells. 11395491 (CellLineName: JURKAT) Recent studies have demonstrated that overexpression of another exchange factor for Ras, RasGRP, can enhance TCR-Ras-Erk signaling and increase interleukin-2 production in Jurkat cells ( 18 ). 14970203 (CellLineName: WEHI 231) This could be due to synergy between RasGRP1-mediated Ras activation and parallel BCR-initiated signaling pathways not involving Ras activation. 11120810 (CellType: t cell, CellLineName: JURKAT) RasGRP can mediate Ras activation in response to TCR cross-linking in Jurkat T cells and RasGRP overexpression enhances TCR-mediated activation of ERK ( 23 ).; PMID 10777559, 12782630, 10807788, 15604236, 12070163, 14532295, 17190838, 11395491, 14970203, 11120810)
60. RASGRP1 stimulates RAP1A (DirectRegulation RASGRP1 --+> RAP1A; 11292831 (Organ: brain, CellLineName: PC12D) We next showed in coimmunoprecipitation experiments that CalDAG-GEFI forms a complex with Rap1 and B-Raf following exposure to carbachol or calcium ionophore and the DAG analogue OAG (Fig. 8 ). 9789079 (CellLineName: 293T) Expression of CalDAG-GEFI activates Rap1A and inhibits Ras-dependent activation of the Erk/MAP kinase cascade in 293T cells. 14702343 (CellLineName: JURKAT) Our results have demonstrated that forced expression of CalDAG-GEFI activated endogenous Rap1 and augmented adhesion to ICAM-1 in response to TCR stimulation. 10835426 (CellLineName: 293T) As reported previously ( 15 , 16 ), CalDAG-GEFI activated Rap1 and, to a lesser extent, R-Ras, and CalDAG-GEFII activated both Ha-Ras and R-Ras; PMID 11292831, 9439849, 14702343, 10835426)
61. 1,4,5-Insp3 stimulates ITPR1 (DirectRegulation 1,4,5-Insp3 --+> ITPR1; 11274965 We compared the effects of oxidizing reagents, in particular thimerosal, and of cyclic ADP-ribose (cADPR) on IP3 binding to the various IP3R isoforms. 8633244 IP3 activates the IP3 receptor (IP3R), an intracellular calcium release channel on the endoplasmic reticulum. 9688849 Thus, besides affecting the binding of IP3 to IP3R ( 49 , 50 ), the effects of Mg2+ on the single-channel properties of the IP3R may therefore contribute to the control of temporal and spatial patterns of Ca2+ release from intracellular stores. 11017917 (CellType: myocyte) IP3 releases Ca2+ from intracellular stores by opening specific Ca2+ channels (IP3R). 12621039 (Organ: cerebellar, CellType: Brain Stem, CellLineName: ng108-15) It has been reported that IP3 binding to the IP3R is not cooperative ( 31 , 33 ), and the same property holds true for the wild-type receptor and all of the mutant receptors except D1-223 expressed in R23-11 cells (Table I ).; PMID 11274965, 9688849, 11017917, 11157082, 8633244)
62. ITPR1 stimulates CALCIUM (MolTransport ITPR1 --+> CALCIUM,; 8571671 The molecular basis of the complex Ca2+ signals is the regenerative character of the inositol trisphosphate receptor (InsP3R) responsible for the release of Ca2+ from intracellular stores. 8765993 A Ca2+-mediated conformational change of the InsP3R is most likely the key feature of the mechanism for quantal Ca2+ release, but the exact mode of operation remains unclear. 9675184 The InsP3R channels release Ca2+ from intracellular compartments to generate localized Ca2+ transients that govern a myriad of cellular signaling phenomena (Berridge, 1993. Nature. 361:315-325; Joseph, 1996. Cell Signal. 8:1-7; Kume et al., 1997. Science. 278:1940-1943; Berridge, 1997. Nature. 368:759-760). express multiple InsP3R isoforms, but only the function of the single type 1 InsP3R channel is known. 15201137 (Tissue: skeletal) Agonist-induced increase in gene expression and calcium release were blocked by the InsP(3)R inhibitors 2-aminoethoxydiphenyl borate and xestospongin C. 15677321 Addition of native GAPDH and NAD(+) to WT IP(3)R stimulates calcium release, whereas no stimulation occurs with C992S/995S IP(3)R that cannot bind GAPDH. 9607940 The inositol (1,4,5)-trisphosphate receptor (InsP3R) mediates Ca2+ release from intracellular stores in response to generation of second messenger InsP3. 7533300 (Tissue: skeletal muscle) Disrupting the IP3R-FKBP12 interaction increases Ca2+ flux through IP3R, an effect that is reversed by added FKBP12. 9831561 The inositol 1,4,5-trisphosphate (IP3) receptor (IP3R) acts as a Ca2+ release channel on internal Ca2+ stores. 10096607 Inositol 1,4,5-trisphosphate receptors (IP3R) are mediators of second messenger-induced intracellular calcium release. 12491767 IP3receptor (IP3R) works as an IP3 induced Ca2+ release channel and requires IP3 and Ca2+ as coagoinist.; PMID 8571671, 8765993, 9675184, 15201137, 15677321, 9607940, 7533300, 9831561, 10096607, 12491767)
63. CALCIUM stimulates PKC (PRRT2) (DirectRegulation CALCIUM --+> PKC,; 10713965 PDBu-induced activation of PKC promotes the priming of secretory granules, thereby enhancing the efficacy for Ca2+ to trigger fusion/exocytosis. 8429046 It appears, therefore, that the binding of Ca2+ to PKC requires a complex tertiary structure in the regulatory domain. 1313322 (Tissue: articular cartilage, CellType: chondrocyte) The activity of various subspecies of protein kinase C (PKC) in chondrocytes derived from rodent costal cartilage and bovine articular cartilage has been determined and the role of PKC in GAG synthesis as well as the possible interactions of PKC with calcium- or cyclic AMP (cAMP)-dependent systems in the synthesis of GAG. 10325235 (CellType: cardiomyocyte) Phorbol ester-sensitive PKC isoforms were detected at very low levels in caveolae fractions prepared from unstimulated cardiomyocytes; phorbol 12-myristate 13-acetate (PMA) (but not 4alpha-PMA, which does not activate PKC) recruited calcium-sensitive PKCalpha and novel PKCdelta and PKCepsilon to this compartment. 9725212 (CellType: t cell) Since cyclosporin does not have any effect on cytosolic Ca 2+ levels and thus does not interfere with the interaction between PKC and Ca 2+ , we tested the effect of an inhibitor of intracellular Ca 2+ redistribution, TMB-8 ( 36 ), on TCR cross-linking-induced AICD. 10751227 (Tissue: mesangia) DAG can directly activate classical types of PKC by interacting with its lipid-binding domain, and IP3 can indirectly activate PKC by increasing intracellular Ca2+, which interacts with the PKC Ca2+-binding domain. 11342594 Synaptotagmins are transmembrane proteins with a short NH2-terminal ectodomain, a single transmembrane region, and two highly conserved, independently folding Ca2+-binding C2 domains (C2A and C2B) homologous to the C2 regulatory region of protein kinase C. 7836388 At odds with the concept of calcium modulation of lipid binding, these authors considered phospholipids as modulators for the binding of calcium to PKC( 31 , 34 ) . 9852158 The four inhibitors of PKC all accelerated the breakdown of the F-actin network observed after 5 min (Fig. 6 D ) and 30 min (Fig. 6 E ) in 0 Ca 2+ . 9218480 These data reveal that the negative charge on the carboxyl terminus of protein kinase C contributes to the interaction of protein kinase C with Ca 2+ .; PMID 10713965, 8429046, 1313322, 10325235, 9725212, 10751227, 15156153, 7836388, 9852158, 9218480)
64. CALCIUM stimulates RASGRF1 (DirectRegulation CALCIUM --+> RASGRF1; We have recently shown that the neuronal exchange factor p140 Ras-GRF becomes activated in vivo in response to elevated calcium levels.; PMID 8756648)
65. CALCIUM stimulates RASGRP1 (DirectRegulation CALCIUM --+> RASGRP1,; CalDAG-GEFI and CalDAG-GEFII (identical to RasGRP) are novel, brain-enriched guanine nucleotide exchange factors (GEFs) that can be stimulated by calcium and diacylglycerol and that can activate small GTPases, including Ras and Rap1, molecules increasingly recognized as having signaling functions in neurons.; PMID 11503142)
66. HTR1B binds GNAI3 (Binding GNAI2 ---- HTR1D; Coexpression of the human 5-HT(1D) receptor with Galpha(i1), alpha(i2), alpha(i3), or Galpha(o)-proteins and Gbeta(1)gamma(2)-subunits reconstituted a Gpp(NH)p-sensitive, high affinity binding of [(3)H]5-HT to this receptor; PMID 10825383)
67. HTR1D binds GNAI1 (Binding GNAI1 ---- HTR1D; Coexpression of the human 5-HT(1D) receptor with Galpha(i1), alpha(i2), alpha(i3), or Galpha(o)-proteins and Gbeta(1)gamma(2)-subunits reconstituted a Gpp(NH)p-sensitive, high affinity binding of [(3)H]5-HT to this receptor; PMID 10825383)
68. HTR1D binds GNAI2 (Binding GNAI2 ---- HTR1D; Coexpression of the human 5-HT(1D) receptor with Galpha(i1), alpha(i2), alpha(i3), or Galpha(o)-proteins and Gbeta(1)gamma(2)-subunits reconstituted a Gpp(NH)p-sensitive, high affinity binding of [(3)H]5-HT to this receptor; PMID 10825383)
69. HTR1D binds GNAI3 (Binding GNAI3 ---- HTR1D; Coexpression of the human 5-HT(1D) receptor with Galpha(i1), alpha(i2), alpha(i3), or Galpha(o)-proteins and Gbeta(1)gamma(2)-subunits reconstituted a Gpp(NH)p-sensitive, high affinity binding of [(3)H]5-HT to this receptor; PMID 10825383)
70. HTR1D binds GNAO1 (Binding GNAO1 ---- HTR1D; Coexpression of the human 5-HT(1D) receptor with Galpha(i1), alpha(i2), alpha(i3), or Galpha(o)-proteins and Gbeta(1)gamma(2)-subunits reconstituted a Gpp(NH)p-sensitive, high affinity binding of [(3)H]5-HT to this receptor; PMID 10825383)
71. GNAI1 binds Gb/g (G protein beta/gamma; Binding Gb/g ---- GNAI1; 12488455 However, the extent of Getagamma binding to GST-Galphai 3-GDP was always greater than to GST (Fig. 3 , A and B ). (Tissue: neuroendocrine, CellLineName: AtT20); 15488193 (Tissue: neuroendocrine, CellLineName: AtT20) The particular sequences chosen have been demonstrated to bind selectively to the GDP-bound form of Galphai, but not Galphao, and preclude association of Gbetagamma and Galphai subunits.; PMID 12488455, 15488193)